Receptor: TAS2R3
Organism: Homo sapiens
Protein name: Taste receptor type 2 member 3

Ligands in cell-cell communication lists:
1. (-)-alpha-Narcotine: listed by MetaLinksDB; metabolite binding; score 912
2. (±)-alpha-Narcotine: listed by MetaLinksDB; metabolite binding; score 909
3. 2-Ethylpyrazine: listed by MetaLinksDB; metabolite binding; score 900
4. AGT (Angiotensinogen): listed by NicheNet v1; predicted
5. APLN (Apelin): listed by NicheNet v1; predicted
6. Amygdalin: listed by MetaLinksDB; metabolite binding; score 920
7. Arbutin: listed by MetaLinksDB; metabolite binding; score 912
8. C5 (Complement C5): listed by NicheNet v1; predicted
9. CCL19 (C-C motif chemokine 19): listed by NicheNet v1; predicted
10. CCL20 (C-C motif chemokine 20): listed by NicheNet v1; predicted
11. CCL21 (C-C motif chemokine 21): listed by NicheNet v1; predicted
12. CCL25 (C-C motif chemokine 25): listed by NicheNet v1; predicted
13. CCL27 (C-C motif chemokine 27): listed by NicheNet v1; predicted
14. CCL28 (C-C motif chemokine 28): listed by NicheNet v1; predicted
15. CCL5 (C-C motif chemokine 5): listed by NicheNet v1; predicted
16. CORT (Cortistatin): listed by NicheNet v1; predicted
17. CXCL10 (C-X-C motif chemokine 10): listed by NicheNet v1; predicted
18. CXCL11 (C-X-C motif chemokine 11): listed by NicheNet v1; predicted
19. CXCL12 (Stromal cell-derived factor 1): listed by NicheNet v1; predicted
20. CXCL13 (C-X-C motif chemokine 13): listed by NicheNet v1; predicted
21. CXCL16 (C-X-C motif chemokine 16): listed by NicheNet v1; predicted
22. CXCL2 (C-X-C motif chemokine 2): listed by NicheNet v1; predicted
23. CXCL3 (C-X-C motif chemokine 3): listed by NicheNet v1; predicted
24. CXCL5 (C-X-C motif chemokine 5): listed by NicheNet v1; predicted
25. CXCL6 (C-X-C motif chemokine 6): listed by NicheNet v1; predicted
26. CXCL9 (C-X-C motif chemokine 9): listed by NicheNet v1; predicted
27. Coumarin: listed by MetaLinksDB; metabolite binding; score 900
28. GAL (Galanin peptides): listed by NicheNet v1; predicted
29. INSL5 (Insulin-like peptide INSL5): listed by NicheNet v1; predicted
30. Isohumulone A: listed by MetaLinksDB; metabolite binding; score 900
31. NPY (Pro-neuropeptide Y): listed by NicheNet v1; predicted
32. PDYN (Proenkephalin-B): listed by NicheNet v1; predicted
33. PENK (Proenkephalin-A): listed by NicheNet v1; predicted
34. PF4 (Platelet factor 4): listed by NicheNet v1; predicted
35. PMCH (Pro-MCH): listed by NicheNet v1; predicted
36. PNOC (Prepronociceptin): listed by NicheNet v1; predicted
37. POMC (Pro-opiomelanocortin): listed by NicheNet v1; predicted
38. PPBP (Platelet basic protein): listed by NicheNet v1; predicted
39. PPY (Pancreatic polypeptide prohormone): listed by NicheNet v1; predicted
40. PYY (Peptide YY): listed by NicheNet v1; predicted
41. Quassin: listed by MetaLinksDB; metabolite binding; score 900
42. RLN3 (Relaxin-3): listed by NicheNet v1; predicted
43. SAA1 (Serum amyloid A-1 protein): listed by NicheNet v1; predicted
44. SST (Somatostatin): listed by NicheNet v1; predicted